crepenynate biosynthesis

Organisms with evidence: Crepis alpina
Source: MetaCyc

Reactions in order:
1. a [glycerolipid]-linoleate + oxygen + 2 ferrocytochrome b5 + 2 H+ => a [glycerolipid]-crepenynate + 2 ferricytochrome b5 + 2 H2O (EC 1.14.19.39; 1.14.99.33-RXN)
   enzyme: linoleate 12-acetylenase [Crepis alpina], encoded by Crep1 (O81931)

Genes (1): Crep1

Identifier: PWY-6013
Synonyms: crepenynic acid biosynthesis
Pathway class: Fatty Acid Containing acetylenic bond Biosynthesis; Polyunsaturated Fatty Acid Biosynthesis
Expected taxonomic range: Fungi; Viridiplantae
Expected taxonomic range: Viridiplantae
